# SLC39A6
Type: protein
Organism: Homo sapiens
Identifier: Q13433
Protein name: Zinc transporter ZIP6

Curated causal relations that act on it:
1. ZAP70 (Tyrosine-protein kinase ZAP-70) up-regulates the activity of SLC39A6 by phosphorylation.
  Evidence (PMID 34394081; Homo sapiens): To summarize, upon TCR triggering Zap70 activates Zip6, which is localized to the IS, through phosphorylation of tyrosine residues likely located in the long cytoplasmic loop. Zip6 Is Phosphorylated by Zap70 in Response to TCR Stimulation.